Reaction: UDPgalactose:N-acetyl-D-galactosaminyl-(N-acetylneuraminyl)-D-galactosyl-D-glucosyl-N-acylsphingosine beta-1,3-D-galactosyltransferase
KEGG reaction R04631

[Equation]
UDP-alpha-D-galactose + N-Acetyl-D-galactosaminyl-(N-acetylneuraminyl)-D-galactosyl-D-glucosylceramide <=> UDP + D-Galactosyl-N-acetyl-D-galactosaminyl-(N-acetylneuraminyl)-D-galactosyl-D-glucosylceramide

[Compounds]
- UDP (C00015, C9H14N2O12P2)
- UDP-alpha-D-galactose (C00052, C15H24N2O17P2)
- N-Acetyl-D-galactosaminyl-(N-acetylneuraminyl)-D-galactosyl-D-glucosylceramide (C04884, C50H86N3O26R)
- D-Galactosyl-N-acetyl-D-galactosaminyl-(N-acetylneuraminyl)-D-galactosyl-D-glucosylceramide (C04911, C56H96N3O31R)

[Substrate-product pairs]
- UDP / UDP-alpha-D-galactose (RC00005)
- N-Acetyl-D-galactosaminyl-(N-acetylneuraminyl)-D-galactosyl-D-glucosylceramide / D-Galactosyl-N-acetyl-D-galactosaminyl-(N-acetylneuraminyl)-D-galactosyl-D-glucosylceramide (RC00049)

[Enzymes]
- ganglioside galactosyltransferase (EC 2.4.1.62)

[Comment]
- Same as: R05941

[Cross-references]
- RHEA: 16776
